Possible Homo sapiens genes, matched automatically to the figure's text: SIRT1, CDH1, FGF19, FGFR4, HNF4A

Caption: Regulation of sodium taurocholate co-transporting polypeptide expression. BA-induced, FXR-mediated induction of nuclear suppressor SHP is a key mechanism to reduce NTCP expression by interfering with RXR, RAR, HNF-1α and HNF-4α with binding sites within the NTCP promoter. SIRT1 regulates FXR expression through HNF-1α. FXR further regulates the expression of NTCP mRNA through the FGF15/19 signaling pathway inhibits the down-regulation of NTCP by HNF1α and HNF4α via JNK-dependent pathway. And IL-1β and TNF-α down-regulated the expression of NTCP through inhibition of RAR/RXR complex. cAMP stimulates Ca2+ or PP2B to dephosphorylate NTCP. After cAMP activation, the PI3K/PKB/PKC isomers jointly promote the intracellular movement of NTCP into the plasma membrane. Other factors, including KIF4, E-cadherin, that promote the transport of NTCP to the membrane. Among them, yellow represents mouse, green represents rat, blue represents human, Orange represents mouse and rat, and purple represents rat and human, showing the effect. Created with BioRender.com
Paper: The Culprit Behind HBV-Infected Hepatocytes: NTCP. Shenghao Li, et al. Drug Des Devel Ther. 2024;18(NA). PMC11529284, F3
Pathway figure: Sodium taurocholate co-transporting polypeptide expression
